A lipid-related gene of Rattus norvegicus (LIPID MAPS Proteome Database).

GO function: metal ion binding (IEA); phosphatidylinositol-3-phosphate binding (IEA)
GO process: negative regulation of epidermal growth factor-activated receptor activity (IEA)
GO component: cytosol (IEA); early endosome membrane (IEA)
Domains: FYVE zinc finger; Zinc finger, FYVE-related; Zinc finger, FYVE/PHD-type; Zinc finger, RING/FYVE/PHD-type

The entry described above is Zfyve28, zinc finger, FYVE domain containing 28 (Rattus norvegicus).